Protein: GCN2
Species: Saccharomyces cerevisiae S288C
Database: Gene Ontology annotations (SGD)
Regulator gene: S000002691, serine/threonine-protein kinase GCN2

Targets (1):
- SUI2 (S000003767), translation initiation factor eIF2 subunit alpha: target of eukaryotic translation initiation factor 2alpha kinase activity, direct assay, PMID 8798780
